Subunit: MAPK7
Organism: Homo sapiens

Complexes listed under this subunit:
MAPK7 x2 [PDB; PDB:9lta, PDB:4ic8]
MAP2K5 x2, MAPK7 x2 [PDB, hu.MAP3; PDB:4ic7]